base-degraded thiamine salvage (MetaCyc pathway; reactions matched in BKMS-react)

1. N-Formyl-4-amino-5-aminomethyl-2-methylpyrimidine + H2O <=> 4-Amino-5-aminomethyl-2-methylpyrimidine + Formate
   enzyme:  (EC 3.5.1)
   note: natural substrates
   ids: MetaCyc RXN-12612
2. 4-amino-5-aminomethyl-2-methylpyrimidine + H2O = 4-amino-5-hydroxymethyl-2-methylpyrimidine + NH3
   enzyme:  (EC 3.5.99); aminopyrimidine aminohydrolase (EC 3.5.99.2) [Saccharomyces cerevisiae S288C THI20; Arabidopsis thaliana TH2, TENA_E; Bacillus subtilis subsp. subtilis str. 168 tenA]
   note: natural substrates
   ids: MetaCyc RXN-12613; BRENDA BR26122
Gene names in square brackets are Swiss-Prot proteins with that EC number.